Reaction: N-acetyl-L-glutamate 5-semialdehyde (MNXM1062) + NADP(+) (MNXM5) + phosphate (MNXM9) = N-acetyl-L-glutamyl 5-phosphate (MNXM1384) + H(+) (MNXM1) + NADPH (MNXM738702)
Mass and charge balanced.
Compounds:
- N-acetyl-L-glutamate 5-semialdehyde (MNXM1062; chebi:29123), C7H10NO4, charge -1, SMILES CC(=O)N[C@@H](CCC=O)C(=O)[O-]
- NADP(+) (MNXM5; chebi:58349), C21H25N7O17P3, charge -3, SMILES NC(=O)C1=CC=C[N+]([C@@H]2O[C@H](COP(=O)([O-])OP(=O)([O-])OC[C@H]3O[C@@H](N4C=NC5=C4N=CN=C5N)[C@H](OP(=O)([O-])[O-])[C@@H]3O)[C@@H](O)[C@H]2O)=C1
- phosphate (MNXM9; chebi:43474), HO4P, charge -2, SMILES [H]OP(=O)([O-])[O-]
- N-acetyl-L-glutamyl 5-phosphate (MNXM1384; chebi:57936), C7H9NO8P, charge -3, SMILES CC(=O)N[C@@H](CCC(=O)OP(=O)([O-])[O-])C(=O)[O-]
- H(+) (MNXM1; mnx:PROTON), H, charge 1, SMILES [H+]
- NADPH (MNXM738702; chebi:57783), C21H26N7O17P3, charge -4, SMILES NC(=O)C1=CN([C@@H]2O[C@H](COP(=O)([O-])OP(=O)([O-])OC[C@H]3O[C@@H](N4C=NC5=C4N=CN=C5N)[C@H](OP(=O)([O-])[O-])[C@@H]3O)[C@@H](O)[C@H]2O)C=CC1

The same reaction in each source database:
- BiGG: N-Acetyl-L-glutamyl 5-phosphate + H+ + Nicotinamide adenine dinucleotide phosphate - reduced = N-Acetyl-L-glutamate 5-semialdehyde + Nicotinamide adenine dinucleotide phosphate + Phosphate
- BiGG: Nicotinamide adenine dinucleotide phosphate + Phosphate + N-Acetyl-L-glutamate 5-semialdehyde = H+ + Nicotinamide adenine dinucleotide phosphate - reduced + N-Acetyl-L-glutamyl 5-phosphate
- BiGG: N-Acetyl-L-glutamate 5-semialdehyde + Nicotinamide adenine dinucleotide phosphate + Phosphate = N-Acetyl-L-glutamyl 5-phosphate + H+ + Nicotinamide adenine dinucleotide phosphate - reduced
- KEGG: N-Acetyl-L-glutamate 5-semialdehyde + Orthophosphate + NADP+ <=> N-Acetyl-L-glutamate 5-phosphate + NADPH + H+
- MetaCyc: N-acetyl-L-glutamate 5-semialdehyde + NADP+ + phosphate <=> H+ + N-acetylglutamyl-phosphate + NADPH
- Rhea: N-acetyl-L-glutamate 5-semialdehyde + phosphate + NADP(+) = N-acetyl-L-glutamyl 5-phosphate + NADPH + H(+)
- ModelSEED: NADP + Phosphate + 2-Acetamido-5-oxopentanoate = NADPH + H+ + n-acetylglutamyl-phosphate
- ModelSEED: NADPH + H+ + n-acetylglutamyl-phosphate = NADP + Phosphate + 2-Acetamido-5-oxopentanoate
- VMH: Nicotinamide adenine dinucleotide phosphate + hydrogenphosphate + 2-acetamido-5-oxopentanoate => Nicotinamide adenine dinucleotide phosphate - reduced + h + N-acetyl-L-gamma-glutamyl phosphate(3-)
- VMH: h + Nicotinamide adenine dinucleotide phosphate - reduced + N-acetyl-L-gamma-glutamyl phosphate(3-) => Nicotinamide adenine dinucleotide phosphate + hydrogenphosphate + 2-acetamido-5-oxopentanoate

Names: N-acetyl-g-glutamyl-phosphate reductase; N-acetyl-gamma-glutamyl-phosphate reductase; N acetyl g glutamyl phosphate reductase irreversible mitochondrial; N-acetyl-L-glutamate-5-semialdehyde:NADP+ 5-oxidoreductase (phosphrylating); (phosphrylating); N-Acetyl-L-glutamate-5-semialdehyde:NADP+ 5-oxidoreductase; N-acetyl-L-glutamate gamma-semialdehyde:NADP+ oxidoreductase (phosphorylating); N-acetyl-L-glutamate-5-semialdehyde:NADP+ 5-oxidoreductase (phosphorylating); N-acetyl-g-glutamyl-phosphate reductase, irreversible; N-acetylglutamate 5-semialdehyde dehydrogenase; N-acetylglutamic gamma-semialdehyde dehydrogenase; R03443; reductase, acetyl-gamma-glutamyl phosphate; N-ACETYLGLUTPREDUCT-RXN.d; N-acetyl-g-glutamyl-phosphate reductase, irreversible, mitochondrial; AGPRim
EC numbers: 1.2.1.38 (N-acetyl-gamma-glutamyl-phosphate reductase)
Source identifiers: BiGG AGPR, BiGG AGPR_h, BiGG AGPRim, KEGG R03443, MetaCyc N-ACETYLGLUTPREDUCT-RXN, Rhea 21588, ModelSEED rxn02465, ModelSEED rxn28002, ModelSEED rxn30339, VMH AGPR, VMH AGPRim
MetaNetX MNXR95530
